sRNA antisense regulator of IbsE protein
KEGG ortholog K18869
Symbol: sibE

## Functional classification
KEGG Orthology (KO) > Brite Hierarchies > Protein families: signaling and cellular processes > Prokaryotic defense system
KEGG Orthology (KO) > Brite Hierarchies > RNA family > Non-coding RNAs
Prokaryotic defense system > Toxin-antitoxin system (TA system) > Type I TA system > Ibs-Sib
Non-coding RNAs > Other RNA > Antisense regulators

## Genes in model organisms
Escherichia coli K-12 MG1655: sibE

## References
Fozo EM et al. Repression of small toxic protein synthesis by the Sib and OhsC small RNAs. Mol Microbiol 70:1076-93 (2008) doi:10.1111/j.1365-2958.2008.06394.x
